Pathway figure: Main nodes of AGE-RAGE signaling pathway
Paper: Pharmacodynamic Material Basis and Potential Mechanism Study of Spatholobi Caulis in Reversing Osteoporosis. Jianpeng Xiao, et al. Evid Based Complement Alternat Med. 2023;2023(NA). PMC10121353, F8
Automatic matches of the figure's words to Homo sapiens gene names (unchecked): AGT, PC, BAGE, MCAM, APP

Caption: The main nodes of AGE-RAGE signaling pathway. Red nodes mean the genes in the road map present in the SC network in this study.
